Target: CLRN3
Organism: Homo sapiens
Identifier: Q8NCR9
Protein name: Clarin-3

Regulation collected from pathway and interaction resources:
1. AR (Androgen receptor) regulates transcription of CLRN3 [HTRIdb; PMID 20610535]

Intercellular roles and location: adhesion, cell adhesion, transmembrane